Curated chemical-gene interactions, Comparative Toxicogenomics Database
Organism: Capra hircus

Effects on cell and tissue processes:
- [the compound results in decreased negative regulation of catalytic activity] which results in decreased carbonate dehydratase activity, in Liver, Cell-Free System (PMID 29131471)
- the compound results in decreased negative regulation of catalytic activity, in Liver, Cell-Free System (PMID 29131471)

Compound: doramectin (MeSH C084101)
